Pathway figure: The biosynthetic pathway to nicotine and tropine indicating the common and unique steps
Paper: Non-statistical 13C Fractionation Distinguishes Co-incident and Divergent Steps in the Biosynthesis of the Alkaloids Nicotine and Tropine. Katarzyna M. Romek, et al. J Biol Chem. 2016 Aug 5;291(32):16620-16629. PMC4974377, F1

Caption: Schematic representation of the biosynthetic pathway to nicotine and tropine indicating the common and unique steps. Carbon atoms on the final compounds are numbered according to the IUPAC nomenclature and this numbering is used to indicate the carbon positions from which they are derived in the precursor molecules. Numbers in normal bold font refer to tropine; numbers in italic bold font refer to nicotine. The enzymes indicated are: a, ornithine decarboxylase (EC 4.1.1.17); b, putrescine N-methyltransferase (EC 2.1.1.53); c, N-methylputrescine oxidase (EC 1.4.3.6); d, undescribed activity, probably spontaneous (); e, nicotine synthase (undescribed activity, but see Ref. ); f, undescribed activity.
